Compound: Potassium cyanate
KEGG compound C19067

Properties:
- Formula: KCNO
- Exact mass: 80.9617
- Mol weight: 81.12

Classification:
- Pesticides > Obsolete pesticides > Herbicides > Others

Cross-references:
- CAS: 590-28-3
- PubChem: 124489739
- ChEBI: 38904
